MNXR158532: Very-Long-Chain 3-Oxoacyl Coenzyme A Synthase

Reaction: 3-Oxoeicosa-Cis,Cis,Cis-11,14,17-Trienoyl Coenzyme A (MNXM1092225) + CO2 (MNXM13) + CoA (MNXM727276) = (9Z,12Z,15Z)-octadecatrienoyl-CoA (MNXM1104785) + malonyl-CoA (MNXM1106093)
Not balanced or not checked.

The same reaction in each source database:
- BiGG HMR_2530 (Very-Long-Chain 3-Oxoacyl Coenzyme A Synthase): CO2 CO2 + Coenzyme A + 3-Oxoeicosa-Cis,Cis,Cis-11,14,17-Trienoyl Coenzyme A = H+ + Malonyl CoA C24H33N7O19P3S + Alpha-Linolenoyl-CoA
